Causal activity model. Organism: Mus musculus.

1. activity of Abcc9 [PMID 33529173]
   occurs in: vascular associated smooth muscle cell [PMID 33529173]
   is causally upstream of or within action potential [PMID 33529173]

2. activity of Abcc9 [PMID 33529173]
   occurs in: cardiac muscle cell [PMID 33529173]
   is causally upstream of or within action potential [PMID 33529173]

3. activity of Abcc9 [PMID 33529173]
   occurs in: cardiac muscle cell [PMID 33529173]
   is causally upstream of or within response to xenobiotic stimulus [PMID 33529173]

4. activity of Abcc9 [PMID 33529173]
   occurs in: vascular associated smooth muscle cell [PMID 33529173]
   is causally upstream of or within response to xenobiotic stimulus [PMID 33529173]

5. potassium channel activity, enabled by Abcc9 [PMID 33529173]

Gene products: Abcc9

Model: Abcc9 mouse PMID:33529173